meiosis I cell cycle process enabled by adad1 Drer
Organism: Danio rerio
Type: Gene Ontology causal activity model

Activities:
1. activity of adad1 [PMID 37552671]
   is causally upstream of or within male germ-line stem cell population maintenance [PMID 37552671]

2. activity of adad1 [PMID 37552671]
   is causally upstream of or within meiosis I cell cycle process [PMID 37552671]

Gene products: adad1